Psmd12 (MGI:MGI:1914247)
GO-CAM causal activity model. Organism: Mus musculus.

Annotated activities:
- Psmd12 has no recorded molecular function [no data found: GO_REF:0000015]
Other statements:
- Psmd12 (part of proteasome regulatory particle) [direct assay: PMID 20498273]